RHEB (Ras homolog, mTORC1 binding)
Homo sapiens, PhosphoSitePlus regulatory sites

Protein type: G protein; G protein, monomeric; G protein, monomeric, Rheb
UniProt: Q15382

Modified sites with a known effect (1):
- S130 phosphorylation: LHMERVIsYEEGKAL | domain Ras | function: activity, inhibited; phosphorylation | other binding: Other (disrupted) | note: reduce mTORC1 activity(S6K1 phosphorylation), disrupted Guanine nucleotide binding activity | PMID 21336308
